A drug

[Properties]
  Formula: C27H32ClN5O5. (C4H4O4)2
  Exact mass: 773.2311
  Mol weight: 774.17

[Efficacy]
  Antineoplastic, Tyrosine kinase inhibitor

[Targets]
  ABL1
  SRC

[Pathways of the targets]
  ErbB signaling pathway (hsa04012)
  Chemokine signaling pathway (hsa04062)
  VEGF signaling pathway (hsa04370)

[Class]
  Antineoplastic
  DG01918  Tyrosine kinase inhibitor

Name of this drug: Saracatinib difumarate (USAN)
KEGG drug D09665

[Classification]
  Drug groups > Antineoplastic > DG01918  Tyrosine kinase inhibitor > DG01418  Saracatinib
  Target-based classification of drugs > Protein kinases > Non-receptor tyrosine kinases > SRC family > SRC
  Target-based classification of drugs > Protein kinases > Non-receptor tyrosine kinases > ABL family > ABL1

[Comment]
  Chemical structure group: DG01418

[Cross-references]
  CAS: 893428-72-3
  PubChem: 124490405
  LigandBox: D09665
